Reaction: Adipate adenylate + diphosphate = hexanedioate + ATP
Not balanced or not checked.

The same reaction in each source database:
- SABIO-RK: ATP + Adipate = Diphosphate + Adipate adenylate

Names: L-2-aminoadipate reductase
EC numbers: 1.2.1.95 (L-2-aminoadipate reductase)
Source identifiers: SABIO-RK 14589
MetaNetX MNXR172435
